ZDB-PUB-200620-24 cmn/spondo teleost spine formation
GO-CAM causal activity model. Organism: Danio rerio.

Steps, upstream to downstream:
1. activity of cmn
   occurs in: notochord outer sheath cell
   is causally upstream of or within step 2 (skeletal system morphogenesis) [PMID 32559448]

2. skeletal system morphogenesis
   occurs in: centrum

Gene products: cmn